PTPRF (Homo sapiens): relations recorded in HumanCyc
These relations were computed from reaction records, so a cited paper may support only one of the underlying steps.

PTPRF catalyses a step that precedes the step catalysed by SELENOO [PMID 30270044]; TPST1 [PMID 9501187]; TPST2.